MiR‐144‐induced KLF2 inhibition and NF‐kappaB/CXCR1 activation promote neutrophil extracellular trap–induced transfusion‐related acute lung injury
MiR‐144‐induced KLF2 inhibition and NF‐kappaB/CXCR1 activation promote neutrophil extracellular trap–induced transfusion‐related acute lung injury. Aiping Le, et al. J Cell Mol Med. 2021 Jul;25(14):6511-6523. PMC8278117, F6

Mechanical graph of the role of miR‐144 in TRALI. Up‐regulated miR‐144 promotes the formation of NET through activating the NF‐κB/CXCR1 signalling pathway via down‐regulation of KLF2, thus exacerbating TRALI
